Pathway figure: Adrenergic receptor signalling in neuroimmune communication
Paper: Role of adrenergic receptor signalling in neuroimmune communication. Sushanta Chhatar, et al. Curr Res Immunol. 2021;2:202-217. PMC9040148, F2
Text mining of the figure suggests these Homo sapiens genes: ATP8A2, RPS6KA3, CRLS1, GRK2, PRKAR1A, PRKAR1B, PRKAR2A, PRKAR2B, PRKACA, PRKACB, PRKACG, MAPK3, MAPK1, MAPK11, MAPK12, MAPK13, MAPK14, MAPK8, MAPK9, MAPK10

Caption: Canonical β2 adrenergic receptor signalling. Binding of norepinephrine secreted by the sympathetic nerve stimulate the β-adrenergic receptor. Due to conformation change by replacement of GDP with GTP, αs, and βγ subunits of G protein separates from each other, and then αs activates the enzyme adenylate cyclase, which converts ATP to cAMP, which further phosphorylates GRK2; which in turn activates protein kinase A (PKA). Activated PKA then activation of ERK1/2, MAPK pathway leading to transcription regulation of several important genes.
